Regulation of immune response enabled by fam76b Drer
Organism: Danio rerio
Type: Gene Ontology causal activity model

Activities:
1. activity of fam76b [PMID 37838209]
   is causally upstream of or within embryonic hemopoiesis [PMID 37838209]
2. activity of fam76b [PMID 37838209]
   is causally upstream of or within regulation of immune response [PMID 37838209]

Gene products: fam76b